One subsystem of iB21_1397, a genome-scale metabolic model of Escherichia coli BL21(DE3): 23 reactions and 24 genes.

1. 3-deoxy-D-arabino-heptulosonate 7-phosphate synthetase, EC 2.5.1.54
   D-Erythrose 4-phosphate + H2O + Phosphoenolpyruvate → 2-Dehydro-3-deoxy-D-arabino-heptonate 7-phosphate + Phosphate  (cytosol)
   Genes: aroF or aroG or aroH

2. 3-dehydroquinate synthase, EC 4.2.3.4
   2-Dehydro-3-deoxy-D-arabino-heptonate 7-phosphate → 3-Dehydroquinate + Phosphate  (cytosol)
   Genes: aroB

3. 3-dehydroquinate dehydratase, irreversible, EC 4.2.1.10
   3-Dehydroquinate → 3-Dehydroshikimate + H2O  (cytosol)
   Genes: aroD

4. Shikimate dehydrogenase, EC 1.1.1.25, 1.1.1.282
   3-Dehydroshikimate + H+ + NADPH ⇌ NADP+ + Shikimate  (cytosol)
   Genes: ydiB or aroE

5. Shikimate kinase, EC 2.7.1.71
   ATP + Shikimate → ADP + H+ + Shikimate 5-phosphate  (cytosol)
   Genes: aroK or aroL

6. 3-phosphoshikimate 1-carboxyvinyltransferase, EC 2.5.1.19
   Phosphoenolpyruvate + Shikimate 5-phosphate ⇌ 5-O-(1-Carboxyvinyl)-3-phosphoshikimate + Phosphate  (cytosol)
   Genes: aroA

7. Chorismate synthase, EC 4.2.3.5
   5-O-(1-Carboxyvinyl)-3-phosphoshikimate → Chorismate + Phosphate  (cytosol)
   Genes: aroC

8. Anthranilate synthase, EC 4.1.3.27
   Chorismate + L-Glutamine → Anthranilate + L-Glutamate + H+ + Pyruvate  (cytosol)
   Genes: trpD and trpE

9. Anthranilate phosphoribosyltransferase, EC 2.4.2.18
   Anthranilate + 5-Phospho-alpha-D-ribose 1-diphosphate → Diphosphate + N-(5-Phospho-D-ribosyl)anthranilate  (cytosol)
   Genes: trpD

10. Phosphoribosylanthranilate isomerase (irreversible), EC 5.3.1.24
   N-(5-Phospho-D-ribosyl)anthranilate → 1-(2-Carboxyphenylamino)-1-deoxy-D-ribulose 5-phosphate  (cytosol)
   Genes: trpC

11. Indole-3-glycerol-phosphate synthase, EC 4.1.1.48
   1-(2-Carboxyphenylamino)-1-deoxy-D-ribulose 5-phosphate + H+ → C'-(3-Indolyl)-glycerol 3-phosphate + CO2 + H2O  (cytosol)
   Genes: trpC

12. Tryptophan synthase (indoleglycerol phosphate), EC 4.2.1.20
   C'-(3-Indolyl)-glycerol 3-phosphate + L-Serine → Glyceraldehyde 3-phosphate + H2O + L-Tryptophan  (cytosol)
   Genes: trpA and trpB

13. Tryptophanase (L-tryptophan), EC 4.1.99.1
   H2O + L-Tryptophan ⇌ Indole + Ammonium + Pyruvate  (cytosol)
   Genes: tnaA

14. Tryptophan synthase (indole), EC 4.2.1.122, 4.2.1.20
   Indole + L-Serine → H2O + L-Tryptophan  (cytosol)
   Genes: trpA and trpB

15. Tryptophan synthase (indoleglycerol phosphate), EC 4.1.2.8, 4.2.1.20
   C'-(3-Indolyl)-glycerol 3-phosphate → Glyceraldehyde 3-phosphate + Indole  (cytosol)
   Genes: trpA and trpB

16. Acetyl-CoA:anthranilate acetyltransferase
   Acetyl-CoA + Anthranilate → N-Acetylanthranilate + CoA  (cytosol)
   Genes: nhoA

17. Phenylalanine transaminase, EC 2.6.1.57, 2.6.1.5, 2.6.1.9, 2.6.1.1
   2-Oxoglutarate + L-Phenylalanine ⇌ L-Glutamate + Phenylpyruvate  (cytosol)
   Genes: tyrB or aspC or ilvE

18. Tyrosine transaminase, EC 2.6.1.57, 2.6.1.5, 2.6.1.9, 2.6.1.1
   2-Oxoglutarate + L-Tyrosine ⇌ 3-(4-Hydroxyphenyl)pyruvate + L-Glutamate  (cytosol)
   Genes: tyrB or aspC

19. Chorismate mutase, EC 5.4.99.5
   Chorismate → Prephenate  (cytosol)
   Genes: pheA or tyrA

20. Prephenate dehydrogenase, EC 1.3.1.12
   NAD+ + Prephenate → 3-(4-Hydroxyphenyl)pyruvate + CO2 + NADH  (cytosol)
   Genes: tyrA

21. Prephenate dehydratase, EC 4.2.1.91, 4.2.1.51
   H+ + Prephenate → CO2 + H2O + Phenylpyruvate  (cytosol)
   Genes: pheA

22. Quinate dehydrogenase, EC 1.1.1.24, 1.1.1.282
   NAD+ + Quinate ⇌ 3-Dehydroquinate + 2 H+ + NADH  (cytosol)
   Genes: ydiB

23. Phospho-L-tyrosine phosphatase (periplasmic)
   H2O + Phosphotyrosine → Phosphate + L-Tyrosine  (periplasm)
   Genes: aphA

Subsystem: Tyrosine, Tryptophan, and Phenylalanine Metabolism